MNXR110449: aklavinone,NADPH:oxygen oxidoreductase (12-hydroxylating)

Reaction: H(+) (MNXM1) + aklavinone (MNXM6156) + O2 (MNXM735438) + NADPH (MNXM738702) = NADP(+) (MNXM5) + epsilon-rhodomycinone (MNXM6478) + H2O (WATER)
Mass and charge balanced.
EC numbers: 1.14.13.180 (aklavinone 12-hydroxylase)

The same reaction in each source database:
- KEGG R06683 (aklavinone,NADPH:oxygen oxidoreductase (12-hydroxylating)): Aklavinone + NADPH + H+ + Oxygen <=> epsilon-Rhodomycinone + NADP+ + H2O
- MetaCyc RXN-14824: aklavinone + NADPH + H+ + dioxygen => epsilon-rhodomycinone + NADP+ + H2O
- Rhea 37835: aklavinone + NADPH + O2 + H(+) = epsilon-rhodomycinone + NADP(+) + H2O
- ModelSEED rxn39750 (aklavinone,NADPH:oxygen oxidoreductase (12-hydroxylating)): NADPH + O2 + H+ + Aklavinone = H2O + NADP + epsilon-Rhodomycinone
